HIRA: pathway-derived functional interactions
Reactome functional interaction network. Organism: Homo sapiens.

- HIRA acts on [catalysis, shared input] H1-8, H2AX, H3-3A, H4C1.
- HIRA is acted on by [activation] RB1.
- HIRA is acted on by [expression control] BCL3, BCLAF1, CCNT2, CTCFL, EP300, ETS1, FOSL1, GABPA, GATA2, GTF2B, HDAC2, HMGN3, JUN, MAFK, MAX, MXI1, MYC, SETDB1, SIN3A, SIRT6, SIX5, SMARCA4, SMARCB1, SP1, SRF, STAT1, STAT2, TAF1, TRIM28, ZBTB7A.
- HIRA is functionally linked, without direction, to [activation, inhibition] TP53.
- HIRA is functionally linked, without direction, to [same complex, shared input] ASF1A, CABIN1, HMGA1, HMGA2, NPM2, PRM1, UBN1.
- HIRA is functionally linked, without direction, to [shared input] H1-0.
- HIRA is inhibited by (-) [inhibition] EP400, LMNB1.